MNXR179643: UREASE-RXN

Reaction: urea = CO2 + 2 NH4(+)
Not balanced or not checked.
Compounds:
- urea (MNXM117; chebi:16199), CH4N2O, charge 0, SMILES [H]N([H])C(=O)N([H])[H]
- CO2 (MNXM13; chebi:16526), CO2, charge 0, SMILES O=C=O
- NH4(+) (MNXM729302; chebi:28938), H4N, charge 1, SMILES [H][N+]([H])([H])[H]

The same reaction in each source database:
- ModelSEED rxn31101 (UREASE-RXN; reac_1387): Urea = CO2 + 2 NH3
